Possible Homo sapiens genes, matched automatically to the figure's text: CHST14, MAPK13, MAP2K3, SPARC, INS, IGF1, WNT1, CHRM1, ADAMTS3, PTN, PMP22, MED22, SSTR2, RHOU, OSM, ACLY, LAMB3, STAT1, VWF, JUN, BMP2, COL1A2, AR

Caption: Hub gene screening and expression. (A) PPI network of the DEGs. (B) The top 10 hub genes calculated by the betweenness algorithm. (C) The top 10 hub genes calculated by the closeness algorithm. (D) The top 10 hub genes calculated by the degree algorithm. (E) Intersection of the 10 hub genes calculated by the 3 algorithms. (F) Hub genes’ expression in our microarray dataset. ***, P<0.001. PPI, protein-protein interaction; DEG, differentially expressed gene.
Paper: Identification of key genes and pathway related to chemoresistance of small cell lung cancer through an integrative bioinformatics analysis. Fan-Rui Zeng, et al. Ann Transl Med. 2022 Sep;10(18):968. PMC9577795, F3
Pathway figure: Identification of key genes and pathway related to chemoresistance of small cell lung cancer through an integrative bioinformatics analysis
